Organism: Homo sapiens

Regulation collected from pathway and interaction resources:
1. HSPBP1 (Hsp70-binding protein 1) inhibits [this gene product] [HINT, HPRD, InnateDB, SPIKE, Wang; PMID 15694338, 33961781, 16713569, 21247889]
2. BAG1 (BAG family molecular chaperone regulator 1) inhibits [this gene product] [HINT, HPRD, IntAct, Lit-BM-17, SPIKE, Wang; PMID 11231577, 14517289, 19229298]
3. BAG5 (BAG family molecular chaperone regulator 5) inhibits [this gene product] [DIP, HINT, SIGNOR; PMID 20223214, 24510904, 15603737]
4. EP400 (E1A-binding protein p400) activates [this gene product] [SPIKE; PMID 20548951]
5. HSF1 (Heat shock factor protein 1) activates [this gene product] [SPIKE; PMID 9869631]
6. IKBKB (Inhibitor of nuclear factor kappa-B kinase subunit beta) acts on [this gene product] [InnateDB, PhosphoPoint; PMID 16840786]
7. PRKN (E3 ubiquitin-protein ligase parkin) inhibits [this gene product] [SPIKE; PMID 20418918]
8. TP53 (Cellular tumor antigen p53) inhibits [this gene product] [MPPI, Wang; PMID 8729618]
9. Signalling regulators without a cited paper, each acts on [this gene product]: ATM [SPIKE]; MAP3K3, MAP3K7, MAP3K8, MOS [PhosphoPoint]
10. Signalling regulators without a cited paper, each activates [this gene product]: CEBPZ, FOXM1, GRP, MYBL2, TTC1 [Wang]
11. Signalling regulators without a cited paper, each inhibits [this gene product]: DUSP1 [Wang]
12. HSF1 (Heat shock factor protein 1) induces transcription of [this gene product] [ENCODE-proximal, ExTRI, KEGG, Pavlidis2021, TRRUST, DoRothEA confidence A; PMID 11423545, 18434628, 19336471, 20692357, 21085490, 21932106, 24041570]
13. HIF1A (Hypoxia-inducible factor 1-alpha) induces transcription of [this gene product] [ExTRI, TFe, DoRothEA confidence A; PMID 18844219, 19335985]
14. CREB1 (Cyclic AMP-responsive element-binding protein 1) induces transcription of [this gene product] [Pavlidis2021; PMID 24041570]
15. FOXA1 (Hepatocyte nuclear factor 3-alpha) induces transcription of [this gene product] [SIGNOR; PMID 19486887]
16. FOXP3 (Forkhead box protein P3) regulates transcription of [this gene product] [HTRIdb; PMID 20554955]
17. NFKB1 (Nuclear factor NF-kappa-B p105 subunit) induces transcription of [this gene product] [Pavlidis2021; PMID 24041570]
18. NFYA (Nuclear transcription factor Y subunit alpha) induces transcription of [this gene product] [ENCODE-proximal, Pavlidis2021; PMID 24041570]
19. NFYB (Nuclear transcription factor Y subunit beta) induces transcription of [this gene product] [ENCODE-proximal, Pavlidis2021; PMID 24041570]
20. NFYC (Nuclear transcription factor Y subunit gamma) induces transcription of [this gene product] [Pavlidis2021; PMID 24041570]
21. RELA (Transcription factor p65) induces transcription of [this gene product] [Pavlidis2021; PMID 24041570]
22. STAT3 (Signal transducer and activator of transcription 3) induces transcription of [this gene product] [ENCODE-proximal, SIGNOR; PMID 19754877]
23. Transcription factors without a cited paper, each regulates transcription of [this gene product]: FOXO3 [HOCOMOCO, KEGG, DoRothEA confidence C]
24. Transcription factors without a cited paper, each represses transcription of [this gene product]: SP3 [TFactS]
25. hsa-miR-142-3p targets the mRNA of [this gene product] [miRTarBase; PMID 23635652]
26. hsa-miR-15a-5p targets the mRNA of [this gene product] [miRTarBase; PMID 24481955]
27. hsa-miR-23a* targets the mRNA of [this gene product] [miRTarBase; PMID 33206547]
28. Binding partners, no direction known: APAF1 [DOMINO, SPIKE; PMID 10934467]; APEX1 [HINT, IntAct, SPIKE; PMID 10629618, 11133992]; BAG3 [HINT, HuRI; PMID 10980614, 19229298, 9873016]; BAG4 [HINT, HuRI; PMID 34133714]; EGFR [HINT, IntAct, Lit-BM-17; PMID 15657067, 20029029, 24658140, 25402006, 25241761, 24189400]; FANCC [HINT, Lit-BM-17; PMID 11500375, 12397061, 14499622]; HSP90AA1 [HINT, Lit-BM-17; PMID 12093808, 12853476, 21360678, 24949977, 11413142, 16263121, 19875381]; NR3C1 [HINT, Lit-BM-17; PMID 12093808, 24949977]; RAD23A [DOMINO, SPIKE; PMID 16712842]; SNCA [HINT, IntAct, Lit-BM-17, Wang; PMID 19875982, 21985244]; STUB1 [HINT, HPRD, IntAct, Lit-BM-17, Wang; PMID 10330192, 12150907, 16275660, 20618441, 26010904, 32401531, 33961781, 25036637]; YWHAB [HPRD, SPIKE; PMID 15324660]; YWHAG [DOMINO, SPIKE; PMID 15324660]; YWHAQ [DOMINO, SPIKE; PMID 15324660]; YWHAZ [DOMINO, HPRD, SPIKE; PMID 15324660]

Intercellular roles and location: extracellular, intracellular, receptor

Target: HSPA1B
Identifier: P0DMV9
Protein name: Heat shock 70 kDa protein 1B